Brpf1 (MGI:MGI:1926033)
Organism: Mus musculus
Type: Gene Ontology causal activity model

Annotated activities:
- Brpf1 acts causally upstream of or within regulation of fibroblast proliferation [mutant phenotype: PMID 27528195]
- Brpf1 acts causally upstream of or within neural tube formation [mutant phenotype: PMID 27528195]
- Brpf1 acts causally upstream of or within vasculogenesis (occurs in EMAPA:1608) [mutant phenotype: PMID 27528195]
- Brpf1 acts causally upstream of or within common myeloid progenitor cell proliferation [mutant phenotype: PMID 27528195]